Category: Propanoate metabolism
Organism: Homo sapiens
Source: KEGG-PC, pathway

Members (16):
1. ABAT, ACACA, ACADM, ACAT1, ACSS2, ACSS3, ALDH3A2, ALDH6A1, E5KS60, ECHS1, HIBCH, LDHAL6A, MCEE, MLYCD, MMUT, PCCA